Organism: Mammalia
Source: CORUM
Cell line: ovary
Purification: coimmunoprecipitation
Reference: PMID 26083339

Subunits (2):
- KGF: Fibroblast growth factor 
- KITLG: Kit ligand

Complex: KGF-KITLG complex
Functions: ovarian follicle development
